Berotralstat Predicted Metabolism Pathway new (PW175980)

Organism: Homo sapiens
Category: Metabolic

Summary
Metabolites of Berotralstat are predicted with biotransformer.

Proteins
Cytochrome P450 3A4 (CYP3A4, P08684)

Compounds and other labels in the diagram
Liver

References
PMID 35536252